STRING protein‒protein interactions between the recognized proteins and our prioritized proteins for each skin cancer
Systematic proteome-wide Mendelian randomization to prioritize causal plasma proteins for skin cancers. Masahiro Yoshikawa, et al. Commun Biol. 2024;7(NA). PMC11659389, F5

a Interactions between the 27 recognized proteins that were associated with BCC (DOID:2513) and the prioritized proteins (ASIP, CTSS, and TNFRSF10B). b Interactions between the 12 recognized proteins that were associated with MM (DOID:8923) and the prioritized proteins (ASIP, KDELC2 [also known as POGLUT3], and CAPN1). Red and blue circles represent involvement in melanogenesis and apoptosis, respectively. Green circles represent involvement in (a) the p53 signaling pathway and (b) cellular senescence

Candidate Homo sapiens genes, from OCR of the figure and alias matching: SUFU, SMO, TLR7, TCHH, SHH, CTSS, ASIP, SLC45A2, TP53, SYP, CDKN2A, KRT17, KRT15, KRT1, KRT14, BFSP1, TERT, KRTAP10-9, MC1R, MLANA, LTBR, CLPTM1L, BRAF, MTAP, IK, NRAS, ROS1, CAPN1
